Pathway figure: Plant Reactome: a resource for plant pathways and comparative analysis
Paper: Plant Reactome: a resource for plant pathways and comparative analysis. Sushma Naithani, et al. Nucleic Acids Res. 2017 Jan 4;45(Database issue):D1029-D1039. PMC5210633, F4

Caption: Plant Reactome pathway analysis tools interface: Interspecific pathway comparative views of the jasmonic acid signaling pathway when compared to angiosperms maize (A) and tomato (B), lycopod Selaginella (C) and unicellular green algae Chlamydomonas (D) based on the respective gene homology matches with the rice reference. Colored boxes suggest that either a respective rice gene homolog was found (yellow color) or not (blue). The reaction associated with multiple rice genes may display both yellow and blue colors depending on the number of homolog matches which also corresponds to the proportion of the yellow or blue color. The inset showing Components for COI1 bound to JA-Ile suggests which of the rice genes have homologs mapped from the respective species.
